Reaction: urocanate + glutathione = S-[2-carboxy-1-(1H-imidazol-4-yl)ethyl]glutathione
Mass and charge balanced.

The same reaction in each source database:
- BiGG: S-[2-carboxy-1-(1H-imidazol-4-yl)ethyl]glutathione = Reduced glutathione + Urocanate C6H5N2O2

Names: RE3631

Source identifiers: BiGG RE3631C
MetaNetX MNXR103989
